Candidate Homo sapiens genes, from OCR of the figure and alias matching: ATIC, DNASE2

Caption: Potential mechanisms by which consumption of fructose promotes the development of metabolic syndrome The initial phosphorylation of dietary fructose in the liver is largely catalysed by fructokinase C (a), which is not regulated by hepatic energy status (,). This results in unregulated fructose uptake and metabolism by the liver. The excess substrate leads to increased de novo lipogenesis (DNL) (b) (,). DNL increases the intra-hepatic lipid supply directly (–), via synthesis of fatty acids (c), and indirectly by inhibiting fatty acid oxidation (d) (,). Increased intra-hepatic lipid content promotes very-low-density lipoprotein (VLDL) production and secretion (e) (). This leads to increased levels of circulating triglyceride (TG) and low-density lipoprotein particles (dyslipidaemia) (f) (), risk factors for cardiovascular disease (CVD) (g). Increased levels of hepatic lipid may also promote hepatic insulin resistance () by increasing levels of diacylglycerol, which may activate novel protein kinase C and lead to serine phosphorylation (serine P) of the insulin receptor and insulin receptor substrate 1 and impaired insulin action (h) (). Because of selective insulin resistance, DNL is even more strongly activated in the insulin resistant liver (i) (), which has the potential to generate a vicious cycle (circular arrows) that would be perpetuated by sustained fructose consumption. This cycle would be expected to further exacerbate VLDL production and secretion via increased intrahepatic lipid supply (). Hepatic insulin resistance also promotes VLDL production/secretion (j) by increasing apolipoprotein B availability (,) and apolipoprotein CIII synthesis () and by up-regulating microsomal TG transfer protein expression (MTP) (). This exacerbates and sustains exposure to circulating TG, leading to intramyocellular lipid accumulation (k) (), impaired insulin signalling and whole-body insulin resistance (l) (). The fructokinase-catalysed phosphorylation of fructose to fructose-1-phosphate, which results in conversion of adenosine triphosphate to adenosine monophosphate and a depletion of inorganic phosphate, leads to uric acid production via the purine degradation pathway (m) (,–). High levels of uric acid are associated and may contribute to increased risk for development of fatty liver (n) and CVD (o) (–). Fructose exposure in the intestine (p) (,) and liver (q) () and fructose-induced increases of visceral adipose (r) may promote inflammatory responses (,) that further promote liver lipid accumulation (s) and/or impair hepatic insulin signalling (t) ().
Paper: Pathways and mechanisms linking dietary components to cardiometabolic disease: thinking beyond calories. K. L. Stanhope, et al. Obes Rev. 2018 Sep;19(9):1205-1235. PMC6530989, F3
Pathway figure: Pathways and mechanisms linking dietary components to cardiometabolic disease: thinking beyond calories
